Pathway: agmatine biosynthesis
Organism: Oryza sativa subsp. japonica (Rice)

Class: Amine and polyamine biosynthesis

Sub-pathway: agmatine from L-arginine
Step 1 of 1: Arginine decarboxylase 1, gene ADC1 (Os06g0131300), UniProt Q9SNN0, EC 4.1.1.19
  L-arginine + H(+) = agmatine + CO2 [RHEA:17641]
  Cofactors: pyridoxal 5'-phosphate, Mg(2+)
Step 1 of 1: Arginine decarboxylase 2, gene ADC2 (Os04g0107600), UniProt Q7XRA1, EC 4.1.1.19
  L-arginine + H(+) = agmatine + CO2 [RHEA:17641]
  Cofactors: pyridoxal 5'-phosphate, Mg(2+)
